Organism: Zygosaccharomyces rouxii (Yeast) (Saccharomyces rouxii)

Sub-pathway: L-methionine from S-methyl-5-thio-alpha-D-ribose 1-phosphate
Step 1 of 6: Methylthioribose-1-phosphate isomerase, gene MRI1 (ZYRO0C12936g), UniProt C5DU12, EC 5.3.1.23
  5-(methylsulfanyl)-alpha-D-ribose 1-phosphate = 5-(methylsulfanyl)-D-ribulose 1-phosphate [RHEA:19989]
  Location: Cytoplasm. Nucleus
  Function: Catalyzes the interconversion of methylthioribose-1-phosphate (MTR-1-P) into methylthioribulose-1-phosphate (MTRu-1-P).
  Evidence for the pathway: by sequence model
Step 2 of 6: Methylthioribulose-1-phosphate dehydratase, gene MDE1 (ZYRO0G11440g), UniProt C5E0B9, EC 4.2.1.109
  5-(methylsulfanyl)-D-ribulose 1-phosphate = 5-methylsulfanyl-2,3-dioxopentyl phosphate + H2O [RHEA:15549]
  Cofactors: Zn(2+)
  Location: Cytoplasm
  Function: Catalyzes the dehydration of methylthioribulose-1-phosphate (MTRu-1-P) into 2,3-diketo-5-methylthiopentyl-1-phosphate (DK-MTP-1-P).
  Evidence for the pathway: by sequence model
Step 3 of 6: Enolase-phosphatase E1, gene UTR4 (ZYRO0F05236g), UniProt C5DXI0, EC 3.1.3.77
  5-methylsulfanyl-2,3-dioxopentyl phosphate + H2O = 1,2-dihydroxy-5-(methylsulfanyl)pent-1-en-3-one + phosphate [RHEA:21700]
  Cofactors: Mg(2+)
  Location: Cytoplasm. Nucleus
  Evidence for the pathway: by sequence model
Step 4 of 6: Enolase-phosphatase E1, gene UTR4 (ZYRO0F05236g), UniProt C5DXI0, EC 3.1.3.77
  5-methylsulfanyl-2,3-dioxopentyl phosphate + H2O = 1,2-dihydroxy-5-(methylsulfanyl)pent-1-en-3-one + phosphate [RHEA:21700]
  Cofactors: Mg(2+)
  Location: Cytoplasm. Nucleus
  Function: Bifunctional enzyme that catalyzes the enolization of 2,3-diketo-5-methylthiopentyl-1-phosphate (DK-MTP-1-P) into the intermediate 2-hydroxy-3-keto-5-methylthiopentenyl-1-phosphate (HK-MTPenyl-1-P), which is then dephosphorylated to form the acireductone 1,2-dihydroxy-3-keto-5-methylthiopentene (DHK-MTPene).
  Evidence for the pathway: by sequence model

Pathway: L-methionine biosynthesis via salvage pathway (amino-acid biosynthesis) in Zygosaccharomyces rouxii (Yeast) (Saccharomyces rouxii).
